Automatic matches of the figure's words to Homo sapiens gene names (unchecked): CD36, SCD, CP, LPL

Caption: Genes regulated by SHP in PPAR signaling pathway. PPAR signaling pathway from KEGG (Kyoto Encyclopedia of Genes and Genomes) was analyzed. Genes with differential expression pattern from day 0 (G0 and S0) to day 2 (G2 and S2) during 3T3-L1 cell differentiation were indicated by colors. Different color represents different expression level for each gene. Red, upregulated; blue, down-regulated. Genes that were markedly down-regulated by SHP at day 2 (S2) as compared to G2 were highlighted by red. These include CD36, Δ6 desaturase, SCD-1, LPL, CPT-1, MCAD, PGAR, and PPARγ2. G, GFP; S, SHP.
Paper: Gene Expression Profiling Reveals a Diverse Array of Pathways Inhibited by Nuclear Receptor SHP during Adipogenesis. Guisheng Song, et al. Int J Clin Exp Pathol. 2009;2(3):275-285. PMC2600469, F4
Pathway figure: Genes regulated by SHP in PPAR signaling pathway
